Ortholog: galectin-12
KEGG ortholog K10095
Symbol: LGALS12

Functional classification
* KEGG Orthology (KO) > Brite Hierarchies > Protein families: signaling and cellular processes > Lectins
* Lectins > S-type lectins (Galectins)

Genes in model organisms
* Homo sapiens (human): LGALS12
* Mus musculus (house mouse): Lgals12
* Rattus norvegicus (rat): Lgals12

References
* Hotta K et al. Galectin-12, an Adipose-expressed Galectin-like Molecule Possessing Apoptosis-inducing Activity. J Biol Chem 276:34089-97 (2001) doi:10.1074/jbc.M105097200
